SynGO synapse annotation of Nxph4
GO-CAM causal activity model. Organism: Mus musculus.
Rationale: "As an α-neurexin ligand and an interaction partner of GABAARs, Nxph4 may play a role in regulating synaptic function. To determine its physiological role at synapses, we studied synaptic neurotransmission in the Nxph4 KO mice. We focused on the cerebellar cortex because Nxph4 is solely expressed in the Golgi cells of this region, where they are the main source of inhibitory control over granule cells (Figure 6A), the most abundant cell type in the brain." Figure 6: Loss of Nxph4 reduced inhibition onto cerebellar granule cells. "Taken together, Nxph4 may play a critical role in regulating cerebellar Golgi-granule inhibitory synapses, so that deletion of Nxph4 specifically impaired Golgi inhibitory control over granule cells. There were no significant differences between Nxph4-3xFLAG KI and WT mice in the mIPSC recorded on the granule cells (Figure 6-figure supplement 3A), further confirming that Nxph4-3xFLAG maintains the function of endogenous Nxph4.". Experimental description: M&M: "Mouse cerebral cortices were removed from E16.5 embryos of wild type FVB mice and dissociated"

Annotated activities:
1. activity of Nxph4 [knockout, patch-clamp recording: PMID 31524598]
   part of: modulation of chemical synaptic transmission (occurs in GABA-ergic synapse (part of cerebral cortex)) [PMID 31524598]

Gene products: Nxph4